mstX to yugO operon
Bacillus subtilis 168, SubtiWiki

Genes in order:
1. mstX (BSU_31321): MISTIC
2. yugO (BSU_31322): potassium channel protein

Repressed by: sinR
